Impairment of the autophagy–lysosomal pathway in Alzheimer's diseases: Pathogenic mechanisms and therapeutic potential
Impairment of the autophagy–lysosomal pathway in Alzheimer's diseases: Pathogenic mechanisms and therapeutic potential. Wei Zhang, et al. Acta Pharm Sin B. 2022 Mar;12(3):1019-1040. PMC9069408, F5

Strategies targeting the autophagy–lysosomal pathway for potential AD treatment. Targeting of upstream autophagy signaling such as (1) activation of AMPK (metformin, resveratrol, berberine) or (2) inhibition of MTORC1 (rapamycin, everolimus, temsirolimus, latrepirdine) can promote autophagosomes formation (3) Small molecules that activate TFEB (e.g., curcumin analogue C1, HEP14, aspirin, gemfibrozil, Wy14643, cinnamic acid, and gypenoside XVII). Not only promote autophagy flux but also enhance lysosome functions, which may represent promising anti-AD agents. (4) Strategies through direct enhancing lysosomal functions including inhibition of ClC-7 transporter (β-adrenergic agonists: isoproterenol, clenbuterol) and acid nanoparticles. Importantly, above mentioned small molecule autophagy enhancers have been shown to reduce Aβ and/or MAPT/tau aggregates and alleviate memory deficiency in AD animal models, and some of them (e.g., metformin) have shown promising results in clinical trials.
